Telomerase holoenzyme complex
Organism: Saccharomyces cerevisiae S288C
Complex Portal accession: CPX-3298
Assembly: Heterotetramer

Telomerase is a ribonucleoprotein complex that is essential for maintenance of telomeres. It is a reverse transcriptase that elongates the single-stranded G-rich 3' protruding ends of chromosomal DNA using TLC1 RNA as a template. Est1 and TLC1 are sufficient for telomerase activity in vitro, but in vivo all 4 subunits are required. Although telomerase activity can be detected throughout the cell cycle, telomeres are only elongated in late S-phase. Telomerase is known to interact with other complexes, including CDC13 complex (via EST1), Yku70/80 complex (CPX-1732) (via TLC1) and Sm heteroheptameric complex (via TLC1).

Properties: The complex has low abundance, the RNA component has abundance of 30 molecules/cell.

Gene Ontology: telomerase holoenzyme complex (GO:0005697); telomere maintenance via telomerase (GO:0007004); telomerase activity (GO:0003720); template for synthesis of G-rich strand of telomere DNA activity (GO:0000332)

Components:
EST1 (Telomere elongation protein EST1, UniProt P17214), 1 copy
EST3 (Telomere replication protein EST3, UniProt Q03096), 1 copy
EST2 (Telomerase reverse transcriptase, UniProt Q06163), 1 copy
RNA URS0000348061_559292, 1 copy

EC: 2.7.7.49
Rhea reactions: RHEA:22508
Evidence: biological system reconstruction evidence based on inference from background scientific knowledge used in manual assertion (ECO:0005547)
References: PMID 10898986, PMID 22879408